Relations of Homo sapiens KCNE4 in HumanCyc, through Pathway Commons
The pairs below are inferred automatically from reactions and complexes. Any citations are for those, not for the pair itself.

KCNE4 catalyses a step that follows the step catalysed by SLC24A1.
KCNE4 catalyses a step that precedes the step catalysed by SLC24A1.
KCNE4 controls transport of the chemical potassium(1+) [PMID 9023774, 9230439, 9452476, 9831708, 10025409, 10219239 and 51 more].